Relations of Homo sapiens PBX3-DT in Comparative Toxicogenomics Database, through Pathway Commons

PBX3-DT is affected by permethrin [PMID 37047231].